Curated chemical-gene interactions, Comparative Toxicogenomics Database
Organism: Mus musculus

The compound analog results in increased secretion of protein:
- Ifng, Il5 (PMID 15588915)

Compound: Sulfamethoxazole (MeSH D013420)
